Recent Advances in Nanoparticles-Based Platforms Targeting the PD-1/PD-L1 Pathway for Cancer Treatment
Recent Advances in Nanoparticles-Based Platforms Targeting the PD-1/PD-L1 Pathway for Cancer Treatment. Xin Yu, et al. Pharmaceutics. 2022 Aug;14(8):1581. PMC9414242, F1

A comparison of ICIs alone and NPs loading ICIs. The application of ICIs leads to the activation of tumor-specific T cells by blocking PD-1 and CTLA-4 on T cells and also PD-L1/2 on tumor cells or APCs as well. The administration of ICIs alone over-stimulates the immune system and increases the possibility of off-target effects which is the cause of systemic AEs. By contrast, NPs loading ICIs leads to a high local concentration of ICIs in the tumor site while reducing the off-target side effects.

Candidate Homo sapiens genes, from OCR of the figure and alias matching: CD80, CD86, APC, CD28, NPS
Candidate Mus musculus genes, from OCR of the figure and alias matching: Cd80, Cd86, Apc, Cd28, Nps
